MNXR121255: reaction in the MetaNetX namespace

Reaction: H(+) + an [RNA]-3'-ribonucleoside-3'-phosphate = an [RNA]-3'-ribonucleoside-2',3'-cyclophosphate + H2O
Mass and charge balanced.
Compounds:
- H(+) (MNXM1; mnx:PROTON), H, charge 1, SMILES [H+]
- an [RNA]-3'-ribonucleoside-3'-phosphate (MNXM728800; metacycM:3-Prime-Phosphate-Terminated-RNAs), C5H7O10P2*2, charge -3, SMILES [*]OP(=O)([O-])OC[C@H]1O[C@@H]([*])[C@H](O)[C@@H]1OP(=O)([O-])[O-]
- an [RNA]-3'-ribonucleoside-2',3'-cyclophosphate (MNXM727720; metacycM:Cyclic-Phosphate-Terminated-RNAs), C5H6O9P2*2, charge -2, SMILES [*]OP(=O)([O-])OC[C@H]1O[C@@H]([*])[C@@H]2OP(=O)([O-])O[C@@H]21
- H2O (WATER; mnx:WATER), H2O, charge 0, SMILES [H]O[H]

The same reaction in each source database:
- MetaCyc RXN-17911: an [RNA]-3'-ribonucleoside-2',3'-cyclophosphate + H2O => an [RNA]-3'-ribonucleoside-3'-phosphate + H+
